A human signalling or metabolic network element (an asterisk marks a variant)

## Definition
Nef -| ERK

## Steps
1) Nef (nef) inhibits ERK (MAPK1, MAPK3).

## Perturbants
* K22891 (Nef)  nef; HIV-1 protein Nef

## Genes
* MAPK1; mitogen-activated protein kinase 1 (GeneID 5594)
* MAPK3; mitogen-activated protein kinase 3 (GeneID 5595)

Name of this network: HIV Nef to TLR2/4-MAPK signaling pathway
KEGG network element N00439, Homo sapiens
Type: Pathogen

## Network maps
* TLR signaling (nt06517)
* Human immunodeficiency virus 1 (HIV-1) (nt06161)

## Pathways
* Human immunodeficiency virus 1 infection (hsa05170)

## Diseases
* HIV infection (H01563)

## References
* Yokota S et al. The battle between virus and host: modulation of Toll-like receptor signaling pathways by virus infection. Mediators Inflamm 2010:184328 (2010) doi:10.1155/2010/184328
* Tachado SD et al. HIV impairs TNF-alpha release in response to Toll-like receptor 4 stimulation in human macrophages in vitro. Am J Respir Cell Mol Biol 33:610-21 (2005) doi:10.1165/rcmb.2004-0341OC
